# Putative dTDP-dihydrostreptose--streptidine-6-phosphate dihydrostreptosyltransferase  (strH)

Organism: not recorded
EC: 2.4.2.27

## Reactions catalysed
dTDP-L-dihydrostreptose + Streptidine 6-phosphate <=> dTDP + O-(1->4)-alpha-L-Dihydrostreptosyl-streptidine 6-phosphate